# 3-alpha-mycarosylerythronolide B desosaminyl transferase auxiliary protein
KEGG ortholog K15997
Symbol: eryCII

## Reactions catalysed
* dTDP-D-desosamine + 3-O-alpha-Mycarosylerythronolide B <=> Erythromycin D + dTDP (R05531)

## Pathways
* Biosynthesis of 12-, 14- and 16-membered macrolides (map00522)
* Type I polyketide structures (map01052)
* Metabolic pathways (map01100)
* Biosynthesis of secondary metabolites (map01110)

## Modules
* Erythromycin biosynthesis, propanoyl-CoA + methylmalonyl-CoA => deoxyerythronolide B => erythromycin A/B (M00774)

## Functional classification
* KEGG Orthology (KO) > Brite Hierarchies > Protein families: metabolism > Polyketide biosynthesis proteins
* Polyketide biosynthesis proteins > Polyketide tailoring proteins > Glycosyltransferase

## References
* Moncrieffe MC et al. Structure of the glycosyltransferase EryCIII in complex with its activating P450 homologue EryCII. J Mol Biol 415:92-101 (2012) doi:10.1016/j.jmb.2011.10.036
* Yuan Y et al. In vitro reconstitution of EryCIII activity for the preparation of unnatural macrolides. J Am Chem Soc 127:14128-9 (2005) doi:10.1021/ja053704n
* Rodriguez E et al. In vivo characterization of the dTDP-D-desosamine pathway of the megalomicin gene cluster from Micromonospora megalomicea. Microbiology 152:667-73 (2006) doi:10.1099/mic.0.28680-0
